Reaction: 1,2-dihydroxy-5-(methylsulfanyl)pent-1-en-3-one + O2 = formate + CO + 3-methylthiopropionate
Not balanced or not checked.
Compounds:
- 1,2-dihydroxy-5-(methylsulfanyl)pent-1-en-3-one (MNXM1369793; chebi:49252), C6H10O3S, charge 0, SMILES CSCCC(=O)/C(O)=C/O
- O2 (MNXM735438; chebi:15379), O2, charge 0, SMILES O=O
- formate (MNXM39; chebi:15740), CHO2, charge -1, SMILES [H]C(=O)[O-]
- CO (MNXM726637; chebi:17245), CO, charge 0, SMILES [C-]#[O+]
- 3-methylthiopropionate (MNXM727958; biggM:mtpp)

The same reaction in each source database:
- BiGG: Formate + H+ + Carbon monoxide + 3-methylthiopropionate = O2 O2 + 1,2-Dihydroxy-5-(methylthio)pent-1-en-3-one

Names: Acireductone dioxygenase; acireductone dioxygenase (Ni(2+)-requiring)
EC numbers: 1.13.11.53 (acireductone dioxygenase (Ni(2+)-requiring))
Source identifiers: BiGG ARD1
MetaNetX MNXR152743
